A lipid-related gene of Homo sapiens (LIPID MAPS Proteome Database).

EC Number: 3.2.1.18
Summary: This gene product belongs to a family of glycohydrolytic enzymes which remove sialic acid residues from glycoproteins and glycolipids. It is localized in the plasma membrane, and its activity is specific for gangliosides. It may play a role in modulating the ganglioside content of the lipid bilayer. [provided by RefSeq, Jul 2008]
Biophysicochemical Properties: pH dependence: Optimum pH is 3.8.;
Catalytic Activity: Hydrolysis of alpha-(2->3)-, alpha-(2->6)-, alpha-(2->8)- glycosidic linkages of terminal sialic acid residues in oligosaccharides, glycoproteins, glycolipids, colominic acid and synthetic substrates. {ECO
Function: Plays a role in modulating the ganglioside content of the lipid bilayer at the level of membrane-bound sialyl glycoconjugates. {ECO
Similarity: Belongs to the glycosyl hydrolase 33 family.
Similarity: Contains 3 BNR repeats.
Subcellular Location: Cell membrane ; Peripheral membrane protein .
Tissue Specificity: Highly expressed in skeletal muscle, testis, adrenal gland and thymus, followed by pancreas, liver, heart and thymus. Weakly expressed in kidney, placenta, brain and lung.
KEGG pathways: Sphingolipid metabolism
Reactome pathways: Glycosphingolipid metabolism; Sialic acid metabolism; Synthesis of substrates in N-glycan biosythesis
GO function: alpha-sialidase activity (IDA); exo-alpha-(2->3)-sialidase activity (ISS); exo-alpha-(2->6)-sialidase activity (IEA); exo-alpha-(2->8)-sialidase activity (ISS); exo-alpha-sialidase activity (IDA)
GO process: carbohydrate metabolic process (IDA); ganglioside catabolic process (IDA); glycosphingolipid metabolic process (TAS); oligosaccharide catabolic process (IDA); small molecule metabolic process (TAS); sphingolipid metabolic process (TAS)
GO component: integral component of plasma membrane (TAS); plasma membrane (IDA)
Domains: Sialidase family; Sialidase-3; Sialidases

Together, these records describe NEU3, sialidase 3 (membrane sialidase) (Homo sapiens).